Phenylhydrazine
KEGG compound C02304
Also called: Hydrazinobenzene; Phenyldiazane

## Properties
- Formula: C6H8N2
- Exact mass: 108.0687
- Mol weight: 108.14

## Cross-references
- CAS: 100-63-0
- PubChem: 5358
- ChEBI: 27924
- PDB-CCD: PHZ[PDBj]
- NIKKAJI: J38.250G
